Curated chemical-gene interactions, Comparative Toxicogenomics Database
Organism: Mus musculus

Interactions in context:
- the compound inhibits the reaction [TNF protein affects the localization of RELA protein] (PMID 28483571)
- the compound inhibits the reaction [TNF protein results in increased expression of VCAM1 mRNA] (PMID 28483571)
- the compound inhibits the reaction [TNF protein results in increased expression of VCAM1 protein] (PMID 28483571)

Compound: sinigrin (MeSH C010330)
